Impaired axonial transport leads to Synaptic dysfunction
Key event relationship 2506, AOP-Wiki
Upstream event: Impaired axonial transport
Downstream event: Synaptic dysfunction

Part of:
- A cholesterol/glucose dysmetabolism initiated Tau-driven AOP toward memory loss (AO) in sporadic Alzheimer's Disease with plausible MIE's plug-ins for environmental neurotoxicants (AOP 429)